HMGCR: pathway-derived functional interactions
Reactome functional interaction network. Organism: Homo sapiens.

- HMGCR is acted on by [expression control] SREBF1, SREBF2.